A KEGG ortholog group

Functional classification
KEGG Orthology (KO) > Brite Hierarchies > Protein families: genetic information processing > Transcription factors
Transcription factors > Prokaryotic type > Other transcription factors > Others

Name of this ortholog: transcriptional regulator of aroF, aroG, tyrA and aromatic amino acid transport
KEGG ortholog K03721
Symbol: tyrR

Genes in model organisms
Escherichia coli K-12 MG1655: tyrR
Pseudomonas aeruginosa PAO1: phhR, PA2449

Cross-references
COG: COG3283

References
Zhu Q et al. Expression, purification, and functional analysis of the TyrR protein of Haemophilus influenzae. Protein Expr Purif 10:237-46 (1997) PMID:9226720
